cordycepin
organism not stated, Comparative Toxicogenomics Database, MeSH C058120

Effects on cell and tissue processes:
- cordycepin inhibits the reaction [APP protein modified form results in increased apoptotic process], in Hippocampus, Neurons, Cells, Cultured (PMID 30031108)
- 1,3-dipropyl-8-cyclopentylxanthine inhibits the reaction [cordycepin inhibits the reaction [APP protein modified form results in increased calcium ion import across plasma membrane]], in Hippocampus, Neurons, Cells, Cultured (PMID 30031108)
- cordycepin inhibits the reaction [APP protein modified form results in increased calcium ion import across plasma membrane], in Hippocampus, Neurons, Cells, Cultured (PMID 30031108)
- 1,3-dipropyl-8-cyclopentylxanthine inhibits the reaction [cordycepin inhibits the reaction [APP protein modified form results in decreased cell growth]], in Hippocampus, Neurons, Cells, Cultured (PMID 30031108)
- cordycepin inhibits the reaction [APP protein modified form results in decreased cell growth], in Hippocampus, Neurons, Cells, Cultured (PMID 30031108)
- cordycepin inhibits the reaction [APP protein modified form results in increased reactive oxygen species biosynthetic process], in Hippocampus, Neurons, Cells, Cultured (PMID 30031108)
